Regulon: CadR-PbrR regulon
Species: Burkholderia glumae BGR1
Database: RegPrecise 3
Biological process: Lead resistance; Cadmium resistance
Effector: Lead ion, (Pb2+); Cadmium, ion (Cd2+)
Regulator family: MerR
Regulator locus tag: bglu_1g00900
Regulog: CadR-PbrR - Burkholderia
Regulator type: Transcription factor
Regulation mode: activator
Size: 1 genes in 1 operons
Method: comparative genomics reconstruction; positions are relative to the first gene's start codon

Regulated operons:
Operon cadA
  Site: ACCTTGAAGTGGCTTCAGGGT at -57 (score 5.9)
  cadA (bglu_1g00910): Lead, cadmium, zinc and mercury transporting ATPase (EC 3.6.3.3)
